An enzyme

[Reaction]
* sinapoyl-CoA + glucarolactone = CoA + O-sinapoylglucarolactone

[Reactions in KEGG]
* Sinapoyl-CoA + D-Glucono-1,5-lactone <=> CoA + O-Sinapoylglucarolactone (R03861)

[Substrates]
* sinapoyl-CoA; glucarolactone

[Products]
* CoA; O-sinapoylglucarolactone

Name of this enzyme: glucarolactone O-hydroxycinnamoyltransferase
EC 2.3.1.132
Class: Transferases > Acyltransferases > Transferring groups other than aminoacyl groups
Systematic name: sinapoyl-CoA:glucarolactone O-(hydroxycinnamoyl)transferase

[Comment]
* 4-Coumaroyl-CoA, feruloyl-CoA and caffeoyl-CoA can also act as donors, but more slowly.

[History]
* EC 2.3.1.132 created 1990

[References]
* Strack D et al. Enzymatic synthesis of hydroxycinnamic acid esters of sugar acids and hydroaromatic acids by protein preparations from rye (Secale cereale) primary leaves. J Plant Physiol 131:61-73 (1987)
